EC 3.4.21.96: Lactocepin (BRENDA) (part 1 of 2)
Reaction: Endopeptidase activity with very broad specificity, although some subsite preferences have been noted, e.g. large hydrophobic residues in the P1 and P4 positions, and Pro in the P2 position. Best known for its action on caseins, although it has been shown to hydrolyse hemoglobin and oxidized insulin B chain
Class: Hydrolases > Acting on peptide bonds (peptidases) > Serine endopeptidases
Synonyms: CEP, Extracellular lactococcal proteinase, Lactococcal cell wall-associated proteinase, Lactococcal cell envelope-associated proteinase, Lactococcal proteinase, PrtP, Cell-envelope-located serine proteinase, Cell-envelope proteinase, Cell-wall-bound proteinase, Lactocepin I, Lactococcal proteinase PI, Lactococcal PI-type proteinase, Lactococcal PIII-type poteinase, Cell wall-associated serine proteinase, Lactocepin, LP151, PrtP proteinase, cell envelope associated proteinase, lactococcal cell envelope proteinase, cell envelope proteinase, cell-bound cell envelope proteinase, cell wall anchored proteinase, PrtH, PrtH2

Protein in Lactococcus lactis: subsp. lactis NCDO 763 [Monnet 1992]; subsp. cremoris strain AM1; subsp. cremoris strain HM [Exterkate 1991]; subsp. cremoris strain AM1 [Visser 1991]; subsp. lactis MG611 [Juillard 1995]; SK11 [Bruinenberg 1994a, Siezen 1993, Bruinenberg 1994b, De Vos 1989]; subsp. cremoris BC 101 [Nissen-Meyer 1992]; subsp. lactis BN1 [Reid 1998]; subsp. cremoris strain AM1; subsp. lactis NCDO 763; SK11 [Exterkate 1993]; subsp. cremoris SK11, subsp. cremoris Wg2, MG1363 [Exterkate 1999]; subsp. cremoris SK11 [Exterkate 2000]; studied in [Reid 2004, Borsting 2015]; prtP (Q49SG9), prtP (Q49SH0) (commercial cheese starter culture, group h lactocepin) [Broadbent 2006]
Natural substrates and products in Lactococcus lactis: casein + H2O -> ? (nitrogen nutrition mechanism of lactic streptococci, process in cheese ripening) [Monnet 1992]; Usp 45 + H2O -> ? (a secreted 60 kDa protein of Lactococcus lactis) [Bruinenberg 1994b]; casein + H2O -> hydrolyzed casein [Reid 1998]
Substrates and products in Lactococcus lactis: alphas1-Casein + H2O -> Fragments of alphas1-casein [Monnet 1992, Bruinenberg 1994a, Bruinenberg 1994b]; alphas1-Casein fragment 1-23 + H2O -> Fragments of alphas1-casein fragment 1-23 [Monnet 1992, Siezen 1993, Bruinenberg 1994b, Broadbent 2006]; Insulin B-chain + H2O -> Fragments of insulin B-chain [Monnet 1992]; kappa-Casein + H2O -> Fragemnts of kappa-casein [Monnet 1992, Reid 1998]; subsp. lactis NCDO 763 prefers hydrophilic amino acids in P4, proline in P2 and hydrophilic amino acids in P1 [Monnet 1992, Exterkate 1991]; alphas1-Casein fragment 1-23 + H2O -> Fragments of alphas1-casein fragment 1-23 (PI-type proteinase of subsp. cremoris strain HP cleaves the bonds 8-9, 9-10, 13-14, the PIII- type proteinase of subsp. cremoris strain AM1 cleaves bonds 16-17, 17-18, 21-22) [Exterkate 1991]; beta-Casein + H2O -> Fragments of beta-casein (PIII-type proteinase of subsp. cremoris AM1 preferentially cleaves 16 peptide bonds, the cleavage sites are primarily Gln-X or Glu-X, mostly a large hydrophobic residue is part of the cleavable position, a hydrophobic residue is frequently at position P2, sometimes also at P2', one or more side chains in P2-P3 or P2'-P3' are negetively charged) [Visser 1991]; beta-Casein + H2O -> Fragments of beta-casein (product: subsp. lactis MG611, more than 100 different fragments) [Juillard 1995]; alphas1-Casein fragment 1-23 + H2O -> Fragments of alphas1-casein fragment 1-23 (the wild-type enzyme of strain SK11, cleaves bonds 16-17 and 17-18, the mutant enzyme lacking the loop 238-388 is highly specific for bond 21-22) [Bruinenberg 1994a]; beta-Casein + H2O -> Fragments of beta-casein [Bruinenberg 1994a, Bruinenberg 1994b, Reid 1998]; Methoxysuccinyl-Arg-Pro-Tyr 4-nitroanilide + H2O -> ? [Siezen 1993, Exterkate 1993]; overview, specificity of wild-type SK11 proteinase and its mutants as compared to strain Wg2 [Siezen 1993]; Succinyl-Ala-Glu-Pro-Phe 4-nitroanilide + H2O -> ? [Siezen 1993, Exterkate 1993]; alphas1-Casein + H2O -> Fragments of alphas1-casein (product: the product spectrum depends on water activity and salt concentration) [Reid 1998]; casein + H2O -> hydrolyzed casein (hydrolysis of alpha-s1-, beta- and kappa-casein, alpha-s1-casein which is normally resistant to lactocepin I activity is rapidly hydrolyzed in presence of polyethylene glycol 20000) [Reid 1998]; PI-type proteinase hydrolyzes beta- casein and kappa-casein, PIII-type proteinase hydrolyzes beta-casein and kappa-caein with different bond-specificities and alpahs1-casein [Reid 1998]
Substrates and products in Lactococcus lactis: alphas1-Casein fragment 1-23 + H2O -> Fragments of alphas1-casein fragment 1-23 (the strains of Lactococcus lactis can be devided into seven groups according to the cleavage pattern of this substrate: strains US3, AM1, SK11 possess PIII-type proteinases, strains WG2, C13, K14, Z8, H61, FD21, HP possess PI-type proteinases, strains E8, AM2, NCDO 763, UC 317 possess proteinases of an intermediate type) [Exterkate 1993]; comparison of the amino acid sequences of the substrate-binding regions [Exterkate 1993]; the activity of PIII-type proteinases increases with the hydrophobicity of the P3-side chain, PI-type proteinases have the lowest activity with Glu at P3 [Exterkate 1993]; succinyl-Ala-Ala-Pro-Phe 4-nitroanilide + H2O -> succinyl-Ala-Ala-Pro-Phe + 4-nitroaniline [Exterkate 1993]; Succinyl-Ala-Gly-Pro-Phe 4-nitroanilide + H2O -> ? [Exterkate 1993]; Succinyl-Ala-His-Pro-Phe 4-nitroanilide + H2O -> ? [Exterkate 1993]; Succinyl-Ala-Ile-Pro-Phe 4-nitroanilide + H2O -> ? [Exterkate 1993]; Succinyl-Ala-Leu-Pro-Phe 4-nitroanilide + H2O -> ? [Exterkate 1993]; Succinyl-Ala-Lys-Pro-Phe 4-nitroanilide + H2O -> ? [Exterkate 1993]; Succinyl-Ala-Phe-Pro-Phe 4-nitroanilide + H2O -> ? [Exterkate 1993]; Succinyl-Ala-Trp-Pro-Phe 4-nitroanilide + H2O -> ? [Exterkate 1993]; Suc-Ala-Glu-Pro-Phe-p-nitroanilide + H2O -> ? [Exterkate 2000]; alpha(S1)-casein + H2O -> ? [Broadbent 2006]
Metals and ions in Lactococcus lactis: Ca2+ (triggers stabilization, removal of weakly bound Ca2+ from the native cell-bound enzyme is coupled with a significant reversible decrease in specific activity and a dramatic reversible reduction in thermal stability) [Exterkate 1999, Exterkate 2000]; Cd2+ (can replace Ca2+) [Exterkate 1999]; Mn2+ is much less efficient, Zn2+, Mg2+, Ba2+, Ni2+, Co2+, Cu2+, and Sn2+ have no significant effect [Exterkate 1999]
Localisation in Lactococcus lactis: cell envelope [Monnet 1992, Exterkate 1991, Visser 1991, Bruinenberg 1994a, Siezen 1993, Nissen-Meyer 1992, Bruinenberg 1994b, Reid 1998, De Vos 1989, Exterkate 1993]; extracellular [Juillard 1995, Exterkate 2000]
Variants in Lactococcus lactis: in strain SK11 deletion of the largest loop, a fragment of amino acids 238-388 yields a mutant with a 2fold reduced activity [Bruinenberg 1994a]; in strain SK11 the mutagenesis of the loop 205-219 region of the catalytic domain results in inactivation, mostly due to inhibiton of autoprocessing of proenzyme [Bruinenberg 1994b]; prtP replacement mutants (strains S3 or S4 with altered lactocepin gene sequence) have a slower rate of acidification than parental strains after 2.5 or 5 h incubation in ultra high temperature skim milk [Broadbent 2006]
Subunits in Lactococcus lactis: strain SK11, x * 145000, SDS-PAGE [Siezen 1993, Bruinenberg 1994b]; strain SK11, autoproteolysis yields fragments of 120000, 82000, 50000 [Siezen 1993]; dimer (subsp. cremoris BC101, 2 * 150000, SDS-PAGE) [Nissen-Meyer 1992]; strain SK11, x * 200000, inactive, unprocessed precursor of an active-site mutant [Bruinenberg 1994b]
Molecular weight in Lactococcus lactis: 145000 Da (strain SK11, x * 145000, SDS-PAGE) [Siezen 1993, Bruinenberg 1994b]; 150000 Da (gel filtration) [Nissen-Meyer 1992]; 250000 Da (gel filtration) [Nissen-Meyer 1992]; 200000 Da (strain SK11, x * 200000, inactive, unprocessed precursor of an active-site mutant) [Bruinenberg 1994b]; 145000 Da (Ca-free enzyme, gel filtration) [Exterkate 1999]; 180000 Da (mature active enzyme) [Exterkate 2000]
pH optimum in Lactococcus lactis: 5.8-6 (Ca-free enzyme) [Exterkate 2000]; 6.4 (Ca-loaded enzyme) [Exterkate 2000]
pH range in Lactococcus lactis: 4-8 [Exterkate 2000]; 5.8-7 (Ca-free enzyme) [Exterkate 2000]
Thermal stability in Lactococcus lactis: 25 °C (Ca-free cell-bound enzyme is extremely unstable, lose 99% of its potential activity within 20 min) [Exterkate 1999, Exterkate 2000]
Storage in Lactococcus lactis: 0°C, Ca-free enzyme, storage on ice results in a gradual loss of potential activity, 20% reduction in activity after 4 h [Exterkate 1999]
Crystal structure in Lactococcus lactis: construction of a model structure based on the crystal structure of Streptococcus C5a cell envelope proteinase, which is used to investigate the amino acid positions in the substrate-binding region. Amino acid positions are suggested, which can be relevant for the cleavage specificity [Borsting 2015]
Cloning in Lactococcus lactis: subsp. lactis MG611, carrying the genes prtP and prtM of subsp. cremoris Wg2 on its chromosome [Juillard 1995]; the enzyme of subsp. cremoris WG2 and strain SK11 are plasmid-encoded, the enzyme of subsp. cremoris BC101 is chromosomally -encoded [Nissen-Meyer 1992]; stain SK11, cloned in Lactococcus lactis strains MG1363 and SK1128 [De Vos 1989]; recombinant MG 1363 strains containg plasmid-located hybrid proteinase genes constructed from SK11 and Wg2 [Exterkate 1999]
Application in Lactococcus lactis: nutrition (cheese making, cheese starter organism, dairy industry) [Reid 1998, Exterkate 2000]; biotechnology (conversion of lactocepin substrate binding regions by allele exchange can effectively alter lactocepin specificity in industrial strains of Lactococcus lactis without significantly affecting other important strain properties. The methodology can be used to alter lactocepin specificity in commercial starter cultures with a propensity for bitter flavour defect) [Broadbent 2006]; industry (method to alter lactocepin specificity in commercial starter cultures with a propensity for bitter flavour defect. PrtP derivatives developed by this approach should be suitable for commercial applications in the US and other countries with a favourable regulatory climate) [Broadbent 2006]
Names used in Lactococcus lactis: Lactococcal PI-type proteinase [Exterkate 1991]; Lactococcal PIII-type poteinase [Exterkate 1991]; Lactococcal proteinase PI [Bruinenberg 1994b]; cell envelope associated proteinase [Reid 1998]; Lactocepin I [Reid 1998]; lactococcal cell envelope proteinase [Exterkate 1999]; cell envelope proteinase [Exterkate 2000, Broadbent 2006]; cell-bound cell envelope proteinase [Exterkate 2000]
Organism in Lactococcus lactis: subsp. lactis and subsp. cremonis H2 [Reid 2004]

Protein in Lactobacillus helveticus: from natural whey culture for Grana Padano cheese [Scolari 2006]; a diversity of 15 strains of Lactobacillus helveticus are explored in terms of their proteolytic activities and specificities on pure caseins or on milk casein micelles. CEP activity differ 14fold when the strains are assayed on a synthetic substrate, but no significant differences are detected between strains possessing one or two CEPs. Simultaneous presence of PrtH and PrtH2 proteinases in Lactobacillus helveticus strains improves breakdown of the pure alphas1-casein [Sadat-Mekmene 2011]; studied in [Miyamoto 2015]
Substrates and products in Lactobacillus helveticus: alphas1-Casein + H2O -> Fragments of alphas1-casein (specificity of the enzyme for the Arg22-Phe23 bond) [Scolari 2006]; alphas1-Casein fragment 1-23 + H2O -> Fragments of alphas1-casein fragment 1-23 (specificity of the enzyme for Lys3-His4 bond) [Scolari 2006]; beta-Casein + H2O -> Fragments of beta-casein [Scolari 2006]; kappa-casein + H2O -> fragments of kappa-casein (specificity of the enzyme for Phe105-Met106 bond) [Scolari 2006]; alpha1-casein + H2O -> Fragments of alpha1-casein [Sadat-Mekmene 2011]; alpha1-casein + H2O -> fragments of alphas1-casein [Sadat-Mekmene 2011]; N-succinyl-Ala-Ala-Pro-Phe-4-nitroanilide + H2O -> N-succinyl-Ala-Ala-Pro-Phe + 4-nitroaniline (synthetic substrate) [Sadat-Mekmene 2011]; succinyl-Ala-Ala-Pro-Phe-p-nitroanilide + H2O -> ? (synthetic substrate) [Sadat-Mekmene 2011]; alpha1-casein + H2O -> ? [Miyamoto 2015]; beta-casein + H2O -> ? [Miyamoto 2015]; N-succinyl-Ala-Ala-Pro-Phe-p-nitroanilide + H2O -> N-succinyl-Ala-Ala-Pro-Phe + 4-nitroaniline [Miyamoto 2015]
Inhibitors (-) in Lactobacillus helveticus: 3,4-dichloroisocoumarin (complete and irreversible inhibition with 0.1 mM) [Scolari 2006]; no inhibition with the thiol-proteinase inhibitor E-64 [Scolari 2006]; pepstatin (1 mM inhibits approximately 10%, enzyme activity is almost completely restored after inhibitor removal) [Scolari 2006]; PMSF (complete and irreversible inhibition with 1 mM) [Scolari 2006]
Localisation in Lactobacillus helveticus: cell envelope [Scolari 2006]
Subunits in Lactobacillus helveticus: x * 180000, SDS-PAGE [Scolari 2006]
Molecular weight in Lactobacillus helveticus: 180000 Da (x * 180000, SDS-PAGE) [Scolari 2006]
pH optimum in Lactobacillus helveticus: 7.5 (assay at) [Sadat-Mekmene 2011]
pH range in Lactobacillus helveticus: 6-7 [Scolari 2006]
Temperature optimum in Lactobacillus helveticus: 40 °C (assay at) [Sadat-Mekmene 2011]; 40 °C [Miyamoto 2015]
Temperature range in Lactobacillus helveticus: 37-44 °C [Scolari 2006]
Thermal stability in Lactobacillus helveticus: 37-60 °C (retains 40% of activity when incubated for 2 h at 60°C) [Scolari 2006]
Purification in Lactobacillus helveticus: by gel filtration and ion-exchange chromatography, 527.42fold [Scolari 2006]
Application in Lactobacillus helveticus: food industry (CEP isolated from Mongolian fermented mare's milk strain SBT11087 is distinct from those from previously reported Lactobacillus helveticus strains in terms of its optimal temperature and its degradation of beta-casein) [Miyamoto 2015]
Names used in Lactobacillus helveticus: cell envelope proteinase [Scolari 2006, Sadat-Mekmene 2011]; CEP [Scolari 2006, Miyamoto 2015]; PrtH (Lactobacillus helveticus can possess one or two cell envelope proteinases called PrtH2 and PrtH) [Sadat-Mekmene 2011]; PrtH2 (Lactobacillus helveticus can possess one or two cell envelope proteinases called PrtH2 and PrtH) [Sadat-Mekmene 2011]

Protein in Lacticaseibacillus rhamnosus: strains BGT43, BGT51-K, BGT54-K, BGT110, BGT266, BGT389, BGT390, BGT391, BGT392, BGT393, BGT394, BGT805, BGRI7, BGZL7, BGZL18, BGZL19, BGZL20, ATCC7469, CRL1036, CRL536 and EN1 [Pastar 2006]; studied in [Guo 2016]
Substrates and products in Lacticaseibacillus rhamnosus: beta-Casein + H2O -> Fragments of beta-casein (shows proteolytic activity only under in vivo conditions) [Pastar 2006]; alphas1-casein + H2O -> ? [Guo 2016]; beta-casein + H2O -> ? (preferred substrate) [Guo 2016]; proline is the preferred residue at the cleavage site. No substrate: kappa-casein [Guo 2016]
Metals and ions in Lacticaseibacillus rhamnosus: Ca2+ (1 mM, 106% of initial activity) [Guo 2016]; Co2+ (1 mM, 112% of initial activity) [Guo 2016]; Mg2+ (1 mM, 109% of initial activity) [Guo 2016]; Zn2+ (1 mM, 108% of initial activity) [Guo 2016]
Inhibitors (-) in Lacticaseibacillus rhamnosus: Ba2+ (1 mM, 82% of initial activity) [Guo 2016]; Cu2+ (1 mM, 77% of initial activity) [Guo 2016]; EDTA (1 mM, 45% of initial activity) [Guo 2016]; EGTA (1 mM, 52% of initial activity) [Guo 2016]; Fe2+ (1 mM, 82% of initial activity) [Guo 2016]; K+ (1 mM, 79% of initial activity) [Guo 2016]; Li+ (1 mM, 89% of initial activity) [Guo 2016]; Mn2+ (1 mM, 78% of initial activity) [Guo 2016]; p-amidinophenylmethylsulfonyl fluoride [Guo 2016]; PMSF (1 mM, 12% residual activity) [Guo 2016]; Sn2+ (1 mM, 77% of initial activity) [Guo 2016]; Sr2+ (1 mM, 93% of initial activity) [Guo 2016]
Localisation in Lacticaseibacillus rhamnosus: in comparison to other CEPs, the PrtP proteinase does not have the same mechanism of release from the cell surface [Pastar 2006]
Subunits in Lacticaseibacillus rhamnosus: monomer (1 * more than 170000 Da, PAGE) [Guo 2016]
Molecular weight in Lacticaseibacillus rhamnosus: 170000 Da (above 170000 Da, PAGE) [Guo 2016]
pH optimum in Lacticaseibacillus rhamnosus: 6.5 (efficient degradation of beta-casein) [Pastar 2006]; 6.5 [Guo 2016]
Temperature optimum in Lacticaseibacillus rhamnosus: 44 °C [Guo 2016]
Thermal stability in Lacticaseibacillus rhamnosus: 40 °C (30 min, pH 6.5, stable) [Guo 2016]; 50 °C (30 min, pH 6.5, 20% residual activity) [Guo 2016]
Names used in Lacticaseibacillus rhamnosus: PrtP proteinase [Pastar 2006]; PrtP [Guo 2016]

Protein in Lactobacillus delbrueckii: subsp. lactis CRL 581 [Hebert 2008]
Substrates and products in Lactobacillus delbrueckii: succinyl-Ala-Ala-Pro-Phe-p-nitroanilide + H2O -> ? [Hebert 2008]
Inhibitors (-) in Lactobacillus delbrueckii: alpha-casein (maximum activity is observed in a basal minimal defined medium, whereas in the presence of alpha-casein CEP activity is inhibited 1fold) [Hebert 2008]; beta-casein (maximum activity is observed in a basal minimal defined medium, whereas in the presence of beta-casein CEP activity is inhibited 1.2fold) [Hebert 2008]; branched-chain amino acids (maximum activity is observed in a basal minimal defined medium, whereas in the presence of branched-chain amino acids CEP activity is inhibited 1.7fold) [Hebert 2008]; casamino acid (maximum activity is observed in a basal minimal defined medium, whereas in the presence of casamino acid 1% (w,v) or 0.2% (w,v) CEP activity is inhibited 70fold or 20fold, respectively) [Hebert 2008]; casitone (maximum activity is observed in a basal minimal defined medium, whereas in the presence of casitone 1% (w,v) or 2% (w,v) CEP activity is inhibited 99fold or 51fold, respectively) [Hebert 2008]; glycerol (maximum activity is observed in a basal minimal defined medium, whereas in the presence of glycerol CEP activity is inhibited 1.3fold) [Hebert 2008]; leucylglycylglycine (maximum activity is observed in a basal minimal defined medium, whereas in the presence of leucylglycylglycine 1 mM or 5 mM, CEP activity is inhibited 6.5fold or 12.9fold, respectively) [Hebert 2008]; leucylleucine (maximum activity is observed in a basal minimal defined medium, whereas in the presence of leucylleucine 1 mM or 5 mM, CEP activity is inhibited 7.2fold or 15.1fold, respectively) [Hebert 2008]; leucylproline (maximum activity is observed in a basal minimal defined medium, whereas in the presence of leucylproline 1 mM or 5 mM, CEP activity is inhibited 4fold or 8.8fold, respectively) [Hebert 2008]; low-molecular-mass peptides (maximum activity is observed in a basal minimal defined medium, whereas in the presence of low-molecular-mass peptides 1% (w, u) CEP activity is inhibited 99fold) [Hebert 2008]; NaCl (maximum activity is observed in a basal minimal defined medium, whereas in the presence of NaCl 0.25%-1% (w, u) CEP activity is inhibited 1.4fold) [Hebert 2008]; prolylleucine (maximum activity is observed in a basal minimal defined medium, whereas in the presence of prolylleucine 1 mM or 5 mM, CEP activity is inhibited 3.5fold or 9.9fold, respectively) [Hebert 2008]; yeast extract (maximum activity is observed in a basal minimal defined medium, whereas in the presence of yeast extract CEP activity is inhibited 68fold) [Hebert 2008]
Specific activity in Lactobacillus delbrueckii: the CEP activity levels are controlled by the peptide content of the growth medium. The maximum activity is observed in a basal minimal defined medium [Hebert 2008]
pH optimum in Lactobacillus delbrueckii: 7 (assay at) [Hebert 2008]
Temperature optimum in Lactobacillus delbrueckii: 40 °C (assay at) [Hebert 2008]
Names used in Lactobacillus delbrueckii: CEP [Hebert 2008]

Protein in Lactococcus lactis SK11: SK11 [Bruinenberg 1994a, Siezen 1993, Bruinenberg 1994b, De Vos 1989, Exterkate 1993]
Natural substrates and products in Lactococcus lactis SK11: Usp 45 + H2O -> ? (a secreted 60 kDa protein of Lactococcus lactis) [Bruinenberg 1994b]
Substrates and products in Lactococcus lactis SK11: alphas1-Casein + H2O -> Fragments of alphas1-casein [Bruinenberg 1994a, Bruinenberg 1994b]; alphas1-Casein fragment 1-23 + H2O -> Fragments of alphas1-casein fragment 1-23 (the wild-type enzyme of strain SK11, cleaves bonds 16-17 and 17-18, the mutant enzyme lacking the loop 238-388 is highly specific for bond 21-22) [Bruinenberg 1994a]; beta-Casein + H2O -> Fragments of beta-casein [Bruinenberg 1994a, Bruinenberg 1994b]; alphas1-Casein fragment 1-23 + H2O -> Fragments of alphas1-casein fragment 1-23 [Siezen 1993, Bruinenberg 1994b]; Methoxysuccinyl-Arg-Pro-Tyr 4-nitroanilide + H2O -> ? [Siezen 1993, Exterkate 1993]; overview, specificity of wild-type SK11 proteinase and its mutants as compared to strain Wg2 [Siezen 1993]; Succinyl-Ala-Glu-Pro-Phe 4-nitroanilide + H2O -> ? [Siezen 1993]; alphas1-Casein fragment 1-23 + H2O -> Fragments of alphas1-casein fragment 1-23 (the strains of Lactococcus lactis can be devided into seven groups according to the cleavage pattern of this substrate: strains US3, AM1, SK11 possess PIII-type proteinases, strains WG2, C13, K14, Z8, H61, FD21, HP possess PI-type proteinases, strains E8, AM2, NCDO 763, UC 317 possess proteinases of an intermediate type) [Exterkate 1993]; comparison of the amino acid sequences of the substrate-binding regions [Exterkate 1993]; the activity of PIII-type proteinases increases with the hydrophobicity of the P3-side chain, PI-type proteinases have the lowest activity with Glu at P3 [Exterkate 1993]; succinyl-Ala-Ala-Pro-Phe 4-nitroanilide + H2O -> succinyl-Ala-Ala-Pro-Phe + 4-nitroaniline [Exterkate 1993]

Protein in Enterococcus faecalis: studied in [Worsztynowicz 2019]
Substrates and products in Enterococcus faecalis: alpha-lactalbumin + H2O -> ? [Worsztynowicz 2019]; azocasein + H2O -> ? [Worsztynowicz 2019]; beta-lactoglobulin + H2O -> ? [Worsztynowicz 2019]; Bovine serum albumin + H2O -> ? [Worsztynowicz 2019]; casein + H2O -> ? [Worsztynowicz 2019]; no substrate: Leu-4-nitroanilide [Worsztynowicz 2019]
Specific activity in Enterococcus faecalis: 1448 µmol/min/mg (substrate azocasein, pH 7.5, 37°C) [Worsztynowicz 2019]
Subunits in Enterococcus faecalis: x * 25000, SDS-PAGE [Worsztynowicz 2019]
pH optimum in Enterococcus faecalis: 6.9 [Worsztynowicz 2019]
Temperature optimum in Enterococcus faecalis: 37 °C [Worsztynowicz 2019]
Purification in Enterococcus faecalis: partial [Worsztynowicz 2019]

Protein in Lacticaseibacillus paracasei: subsp. paracasei NCDO 151 [Naes 1992]
Localisation in Lacticaseibacillus paracasei: cell wall [Naes 1992]
Subunits in Lacticaseibacillus paracasei: dimer (2 * 135000, SDS-PAGE) [Naes 1992]; monomer (1 * 110000, SDS-PAGE) [Naes 1992]
Molecular weight in Lacticaseibacillus paracasei: 110000 Da (1 * 110000, SDS-PAGE) [Naes 1992]; 135000 Da (2 * 135000, SDS-PAGE) [Naes 1992]; 150000 Da (gel filtration, enzyme pro110) [Naes 1992]; 300000 Da (gel filtration, enzyme pro135) [Naes 1992]

Protein in Lactococcus lactis AM2 / Lactococcus lactis C13 / Lactococcus lactis E8 / Lactococcus lactis FD21 / Lactococcus lactis H61 / Lactococcus lactis HP / Lactococcus lactis K14 / Lactococcus lactis UC317 / Lactococcus lactis US3 / Lactococcus lactis Wg2 / Lactococcus lactis Z8: studied in [Exterkate 1993]
Substrates and products in Lactococcus lactis AM2 / Lactococcus lactis C13 / Lactococcus lactis E8 / Lactococcus lactis FD21 / Lactococcus lactis H61 / Lactococcus lactis HP / Lactococcus lactis K14 / Lactococcus lactis UC317 / Lactococcus lactis US3 / Lactococcus lactis Wg2 / Lactococcus lactis Z8: alphas1-Casein fragment 1-23 + H2O -> Fragments of alphas1-casein fragment 1-23 (the strains of Lactococcus lactis can be devided into seven groups according to the cleavage pattern of this substrate: strains US3, AM1, SK11 possess PIII-type proteinases, strains WG2, C13, K14, Z8, H61, FD21, HP possess PI-type proteinases, strains E8, AM2, NCDO 763, UC 317 possess proteinases of an intermediate type) [Exterkate 1993]; Methoxysuccinyl-Arg-Pro-Tyr 4-nitroanilide + H2O -> ? [Exterkate 1993]; comparison of the amino acid sequences of the substrate-binding regions [Exterkate 1993]; the activity of PIII-type proteinases increases with the hydrophobicity of the P3-side chain, PI-type proteinases have the lowest activity with Glu at P3 [Exterkate 1993]; succinyl-Ala-Ala-Pro-Phe 4-nitroanilide + H2O -> succinyl-Ala-Ala-Pro-Phe + 4-nitroaniline [Exterkate 1993]

Protein in Lactococcus lactis subsp. cremoris MG1363: studied in [Habimana 2007]
Substrates and products in Lactococcus lactis subsp. cremoris MG1363: casein + H2O -> hydrolyzed casein [Habimana 2007]
Variants in Lactococcus lactis subsp. cremoris MG1363: strain PRTP- exhibits very low affinity for mono-polar solvents chloroform and ethyl acetate and apolar solvents hexadecane and decane (maximal affinity less than 20%), independently of their different physico-chemical properties (whether apolar, Lewis-acid or Lewis-base). Strain PRTP*, encoding anchored inactive PrtP, exhibits higher affinity to all solvents. More efficient adhesion of PRTP* strain to solid (glass and polytetrafluorethylene) surfaces as compared to PRTP+ strain [Habimana 2007]
Application in Lactococcus lactis subsp. cremoris MG1363: exposure of PrtP, and not its proteolytic activity, is responsible for greater cell hydrophobicity and adhesion. The increased bacterial affinity to polar and apolar solvents indicates that exposure of PrtP on lactococcal cell surface can enhance the capacity to exchange attractive van der Waals interactions, and consequently increase their adhesion to different types of solid surfaces and solvents. PrtP or its derivatives may be used as a tool to construct strains with increased adhesion that form protective biofilms [Habimana 2007]
Names used in Lactococcus lactis subsp. cremoris MG1363: cell wall anchored proteinase [Habimana 2007]; PrtP [Habimana 2007]

References:
[Monnet 1992] Monnet, V.; Ley, J.P.; Gonzalez, S. Substrate specificity of the cell envelope-located proteinase of Lactococcus lactis subsp. lactis NCDO 763 (1992), Int. J. Biochem., 24, 707-718.
[Exterkate 1991] Exterkate, F.A.; Alting, A.C.; Slangen, C.J. Specificity of two genetically related cell-envelope proteinases of Lactococcus lactis subsp. Cremoris towards alphas1-casein-(1-23)-fragment (1991), Biochem. J., 273, 135-139.
[Visser 1991] Visser, S.; Robben, A.J.P.M.; Slangen, C.J. Specificity of a cell-envelope-located proteinase (PIII-type) from Lactococcus lactis subsp. cremoris AM1 in its action on bovine beta-casein (1991), Appl. Microbiol. Biotechnol., 35, 477-483.
[Juillard 1995] Juillard, V.; Laan, H.; Kunji, E.R.S.; Jeronimus-Stratingh, C.M.; Bruins, A.P.; Konings, W.N. The extracellular PI-type proteinase of Lactococcus lactis hydrolyzes beta-casein into more than one hunderd different oligopeptides (1995), J. Bacteriol., 177, 3472-3478.
[Bruinenberg 1994a] Bruinenberg, P.G.; Doesburg, P.; Alting, A.C.; Exterkate, F.A.; de Vos, W.M.; Siezen, R.J. Evidence for a large dispensable segment in the subtilisin-like catalytic domain of the Lactococcus lactis cell-envelope proteinase (1994), Protein Eng., 7, 991-996.
[Siezen 1993] Siezen, R.J.; Bruinenberg, P.G.; Vos, P.; van Alen-Boerrigter, I.; Nijhuis, M.; Alting, A.C.; Exterkate, F.A.; de Vos, W.M. Engineering of the substrate-binding region of the subtilisin-like, cell-envelope proteinase of Lactococcus lactis (1993), Protein Eng., 6, 927-937.
[Naes 1992] Naes, H.; Nissen-Meyer, J. Purification and N-terminal amino acid sequence determination of the cell-wall-bound proteinase from Lactobacillus paracasei subsp. paracasei (1992), J. Gen. Microbiol., 138, 313-318.
[Nissen-Meyer 1992] Nissen-Meyer, J.; Lillehaug, D.; Nes, I.F. The plasmid-encoded lactococcal envelope-associated proteinase is encoded by a chromosomal gene in Lactococcus lactis subsp. cremoris BC101 (1992), Appl. Environ. Microbiol., 58, 750-753.
[Bruinenberg 1994b] Bruinenberg, P.G.; de Vos, W.M.; Siezen, R.J. Prevention of C-terminal autoprocessing of Lactococcus lactis SK11 cell-envelope proteinase by engineering of an essential surface loop (1994), Biochem. J., 302, 957-963.
[Reid 1998] Reid, J.R.; Coolbear, T. Altered specificity of lactococcal proteinas PI (lactocepin I) in humectant systems reflecting the water activity and salt content of cheddar cheese (1998), Appl. Environ. Microbiol., 64, 588-593.
[De Vos 1989] De Vos, W.M.; Vos, P.; de Haard, H.; Boerrigter, I. Cloning and expression of the Lactococcus lactis subsp. cremoris SK11 gene encoding an extracellular serine protease (1989), Gene, 85, 169-176.
[Exterkate 1993] Exterkate, F.A.; Alting, A.C.; Bruinenberg, P.G. Diversity of cell envelope proteinase specificity among strains of Lactococcus lactis and its relationship to charge characteristics of the substrate-binding region (1993), Appl. Environ. Microbiol., 59, 3640-3647.
[Exterkate 1999] Exterkate, F.A.; Alting, A.C. Role of calcium in activity and stability of the Lactococcus lactis cell envelope proteinase (1999), Appl. Environ. Microbiol., 65, 1390-1396.
[Exterkate 2000] Exterkate, F.A. Structural changes and interactions involved in the Ca(2+)-triggered stabilization of the cell-bound cell envelope proteinase in Lactococcus lactis subsp. cremoris SK11 (2000), Appl. Environ. Microbiol., 66, 2021-2028.
[Reid 2004] Reid, J.R.; Coolbear, T. Lactocepin: the cell envelope-associated endopeptidase of lactococci (2004), Handbook of proteolytic enzymes (Barrett, A. J. , Rawlings, N. D. , Woessner, J. F. , eds. ) Academic Press, 2, 1803-1808.
[Broadbent 2006] Broadbent, J.R.; Rodriguez, B.T.; Joseph, P.; Smith, E.A.; Steele, J.L. Conversion of Lactococcus lactis cell envelope proteinase specificity by partial allele exchange (2006), J. Appl. Microbiol., 100, 1307-1317.
[Habimana 2007] Habimana, O.; Le Goff, C.; Juillard, V.; Bellon-Fontaine, M.N.; Buist, G.; Kulakauskas, S.; Briandet, R. Positive role of cell wall anchored proteinase PrtP in adhesion of lactococci (2007), BMC Microbiol., 7, 36.
[Pastar 2006] Pastar, I.; Fira, D.; Strahinic, I.; Krstic, K.; Begovic, J.; Topisirovic, L.; Jovanovic, G. Analysis of the presence of prtR proteinase gene in natural isolates of Lactobacillus rhamnosus (2006), Folia Microbiol. (Praha), 51, 535-540.
[Scolari 2006] Scolari, G.; Vescovo, M.; Zacconi, C.; Vescovi, F. Extraction and partial characterization of proteolytic activities from the cell surface of Lactobacillus helveticus Zuc2 (2006), J. Dairy Sci., 89, 3800-3809.
[Hebert 2008] Hebert, E.M.; Mamone, G.; Picariello, G.; Raya, R.R.; Savoy, G.; Ferranti, P.; Addeo, F. Characterization of the pattern of alphas1- and beta-casein breakdown and release of a bioactive peptide by a cell envelope proteinase from Lactobacillus delbrueckii subsp. lactis CRL 581 (2008), Appl. Environ. Microbiol., 74, 3682-3689.
[Sadat-Mekmene 2011] Sadat-Mekmene, L.; Jardin, J.; Corre, C.; Mollé, D.; Richoux, R.; Delage, M.; Lortal, S.; Gagnaire, V. Simultaneous presence of PrtH and PrtH2 proteinases in Lactobacillus helveticus strains improves breakdown of the pure alphas1-casein (2011), Appl. Environ. Microbiol., 77, 179-186.
[Borsting 2015] Borsting, M.W.; Qvist, K.B.; Brockmann, E.; Vindelov, J.; Pedersen, T.L.; Vogensen, F.K.; Ardoe, Y. Classification of Lactococcus lactis cell envelope proteinase based on gene sequencing, peptides formed after hydrolysis of milk, and computer modeling (2015), J. Dairy Sci., 98, 68-77.
[Worsztynowicz 2019] Worsztynowicz, P.; Schmidt, A.O.; Bia?as, W.; Grajek, W. Identification and partial characterization of proteolytic activity of Enterococcus faecalis relevant to their application in dairy industry (2019), Acta Biochim. Pol., 66, 61-69 .
[Miyamoto 2015] Miyamoto, M.; Ueno, H.M.; Watanabe, M.; Tatsuma, Y.; Seto, Y.; Miyamoto, T.; Nakajima, H. Distinctive proteolytic activity of cell envelope proteinase of Lactobacillus helveticus isolated from airag, a traditional Mongolian fermented mares milk (2015), Int. J. Food Microbiol., 197, 65-71 .
[Guo 2016] Guo, T.; Ouyang, X.; Xin, Y.; Wang, Y.; Zhang, S.; Kong, J. Characterization of a new cell envelope proteinase PrtP from Lactobacillus rhamnosus CGMCC11055 (2016), J. Agric. Food Chem., 64, 6985-6992 .